Organism: Clitopilus pseudopiperitus (Rhodocybe pseudopiperita)

Member: Cytochrome P450 monooxygenase ple1, gene ple1, UniProt A0A6S6QI82, EC 1.-.-.-
  Cofactors: heme
  Location: Membrane; Single-pass membrane protein
  Function: Cytochrome P450 monooxygenase; part of the gene cluster that mediates the biosynthesis of pleuromutilin, a tricyclic diterpene showing antibacterial properties (PubMed:28924980). The geranylgeranyl diphosphate (GGPP) synthase ple4 catalyzes the first step in pleuromutilin biosynthesis (PubMed:28924980). GGPP is then substrate of the premutilin synthase (PS) ple3 to yield premutilin (PubMed:28924980). Premutilin synthase is a bifunctional enzyme composed of the fusion of a class II diterpene cyclase (DTC) and a class I diterpene synthase (DTS), with the corresponding domains and active sites containing characteristic aspartate-rich motifs (By similarity). GGPP is first converted to mutildienyl-diphosphate (MPP) at the class II DTC site (By similarity). MPP is subsequently further cyclized at the class I DTS site, followed by a 1,5-hydride shift and addition of water prior to terminating deprotonation, to yield premutilin (By similarity). The cytochrome P450 monooxygenases ple5 and ple6 hydroxylate premutilin at C-11 and C-3, respectively, producing 11-hydroxypremutilin and 3-hydroxypremutilin (PubMed:28924980). The combination of the actions of both ple5 and ple6 leads to the production of 3,11-dihydroxypremutilin (PubMed:28924980). The short chain dehydrogenase ple7 further converts 3,11-dihydroxypremutilin into mutilin (PubMed:28924980). The acetyltransferase ple2 then acetylates mutilin to produce 14-O-acetylmutilin (PubMed:28924980). Finally, the cytochrome P450 monooxygenase ple1 catalyzes hydroxylation on the alpha position of the acetyl side chain of 14-O-acetylmutilin to yield pleuromutilin (PubMed:28924980).
  Evidence for the pathway: experimental (PMID:28924980)
Member: Acetyltransferase ple2, gene ple2, UniProt A0A6S6QLX9, EC 2.3.1.-
  Location: Membrane; Multi-pass membrane protein
  Function: Acetyltransferase; part of the gene cluster that mediates the biosynthesis of pleuromutilin, a tricyclic diterpene showing antibacterial properties (PubMed:28924980). The geranylgeranyl diphosphate (GGPP) synthase ple4 catalyzes the first step in pleuromutilin biosynthesis (PubMed:28924980). GGPP is then substrate of the premutilin synthase (PS) ple3 to yield premutilin (PubMed:28924980). Premutilin synthase is a bifunctional enzyme composed of the fusion of a class II diterpene cyclase (DTC) and a class I diterpene synthase (DTS), with the corresponding domains and active sites containing characteristic aspartate-rich motifs (By similarity). GGPP is first converted to mutildienyl-diphosphate (MPP) at the class II DTC site (By similarity). MPP is subsequently further cyclized at the class I DTS site, followed by a 1,5-hydride shift and addition of water prior to terminating deprotonation, to yield premutilin (By similarity). The cytochrome P450 monooxygenases ple5 and ple6 hydroxylate premutilin at C-11 and C-3, respectively, producing 11-hydroxypremutilin and 3-hydroxypremutilin (PubMed:28924980). The combination of the actions of both ple5 and ple6 leads to the production of 3,11-dihydroxypremutilin (PubMed:28924980). The short chain dehydrogenase ple7 further converts 3,11-dihydroxypremutilin into mutilin (PubMed:28924980). The acetyltransferase ple2 then acetylates mutilin to produce 14-O-acetylmutilin (PubMed:28924980). Finally, the cytochrome P450 monooxygenase ple1 catalyzes hydroxylation on the alpha position of the acetyl side chain of 14-O-acetylmutilin to yield pleuromutilin (PubMed:28924980).
  Evidence for the pathway: experimental (PMID:28924980)
Member: Bifunctional premutilin synthase, gene ple3, UniProt A0A6S6QR11, EC 5.5.1.-, 4.2.3.-
  Cofactors: Mg(2+)
  Function: Bifunctional premutilin synthase; part of the gene cluster that mediates the biosynthesis of pleuromutilin, a tricyclic diterpene showing antibacterial properties (PubMed:28924980). The geranylgeranyl diphosphate (GGPP) synthase ple4 catalyzes the first step in pleuromutilin biosynthesis (PubMed:28924980). GGPP is then substrate of the premutilin synthase (PS) ple3 to yield premutilin (PubMed:28924980). Premutilin synthase is a bifunctional enzyme composed of the fusion of a class II diterpene cyclase (DTC) and a class I diterpene synthase (DTS), with the corresponding domains and active sites containing characteristic aspartate-rich motifs (By similarity). GGPP is first converted to mutildienyl-diphosphate (MPP) at the class II DTC site (By similarity). MPP is subsequently further cyclized at the class I DTS site, followed by a 1,5-hydride shift and addition of water prior to terminating deprotonation, to yield premutilin (By similarity). The cytochrome P450 monooxygenases ple5 and ple6 hydroxylate premutilin at C-11 and C-3, respectively, producing 11-hydroxypremutilin and 3-hydroxypremutilin (PubMed:28924980). The combination of the actions of both ple5 and ple6 leads to the production of 3,11-dihydroxypremutilin (PubMed:28924980). The short chain dehydrogenase ple7 further converts 3,11-dihydroxypremutilin into mutilin (PubMed:28924980). The acetyltransferase ple2 then acetylates mutilin to produce 14-O-acetylmutilin (PubMed:28924980). Finally, the cytochrome P450 monooxygenase ple1 catalyzes hydroxylation on the alpha position of the acetyl side chain of 14-O-acetylmutilin to yield pleuromutilin (PubMed:28924980).
  Evidence for the pathway: experimental (PMID:28924980)
Member: Geranylgeranyl pyrophosphate synthase, gene ple4, UniProt A0A6S6QJ62, EC 2.5.1.-, 2.5.1.1, 2.5.1.29, 2.5.1.10
  isopentenyl diphosphate + dimethylallyl diphosphate = (2E)-geranyl diphosphate + diphosphate [RHEA:22408]
  isopentenyl diphosphate + (2E)-geranyl diphosphate = (2E,6E)-farnesyl diphosphate + diphosphate [RHEA:19361]
  isopentenyl diphosphate + (2E,6E)-farnesyl diphosphate = (2E,6E,10E)-geranylgeranyl diphosphate + diphosphate [RHEA:17653]
  Cofactors: Mg(2+)
  Function: Geranylgeranyl pyrophosphate synthase; part of the gene cluster that mediates the biosynthesis of pleuromutilin, a tricyclic diterpene showing antibacterial properties (PubMed:28924980). The geranylgeranyl diphosphate (GGPP) synthase ple4 catalyzes the first step in pleuromutilin biosynthesis (PubMed:28924980). GGPP is then substrate of the premutilin synthase (PS) ple3 to yield premutilin (PubMed:28924980). Premutilin synthase is a bifunctional enzyme composed of the fusion of a class II diterpene cyclase (DTC) and a class I diterpene synthase (DTS), with the corresponding domains and active sites containing characteristic aspartate-rich motifs (By similarity). GGPP is first converted to mutildienyl-diphosphate (MPP) at the class II DTC site (By similarity). MPP is subsequently further cyclized at the class I DTS site, followed by a 1,5-hydride shift and addition of water prior to terminating deprotonation, to yield premutilin (By similarity). The cytochrome P450 monooxygenases ple5 and ple6 hydroxylate premutilin at C-11 and C-3, respectively, producing 11-hydroxypremutilin and 3-hydroxypremutilin (PubMed:28924980). The combination of the actions of both ple5 and ple6 leads to the production of 3,11-dihydroxypremutilin (PubMed:28924980). The short chain dehydrogenase ple7 further converts 3,11-dihydroxypremutilin into mutilin (PubMed:28924980). The acetyltransferase ple2 then acetylates mutilin to produce 14-O-acetylmutilin (PubMed:28924980). Finally, the cytochrome P450 monooxygenase ple1 catalyzes hydroxylation on the alpha position of the acetyl side chain of 14-O-acetylmutilin to yield pleuromutilin (PubMed:28924980).
  Evidence for the pathway: experimental (PMID:28924980)
Member: Cytochrome P450 monooxygenase ple5B, gene ple5, UniProt A0A6S6QPY4, EC 1.-.-.-
  Cofactors: heme
  Location: Membrane; Single-pass membrane protein
  Function: Cytochrome P450 monooxygenase; part of the gene cluster that mediates the biosynthesis of pleuromutilin, a tricyclic diterpene showing antibacterial properties (PubMed:28924980). The geranylgeranyl diphosphate (GGPP) synthase ple4 catalyzes the first step in pleuromutilin biosynthesis (PubMed:28924980). GGPP is then substrate of the premutilin synthase (PS) ple3 to yield premutilin (PubMed:28924980). Premutilin synthase is a bifunctional enzyme composed of the fusion of a class II diterpene cyclase (DTC) and a class I diterpene synthase (DTS), with the corresponding domains and active sites containing characteristic aspartate-rich motifs (By similarity). GGPP is first converted to mutildienyl-diphosphate (MPP) at the class II DTC site (By similarity). MPP is subsequently further cyclized at the class I DTS site, followed by a 1,5-hydride shift and addition of water prior to terminating deprotonation, to yield premutilin (By similarity). The cytochrome P450 monooxygenases ple5 and ple6 hydroxylate premutilin at C-11 and C-3, respectively, producing 11-hydroxypremutilin and 3-hydroxypremutilin (PubMed:28924980). The combination of the actions of both ple5 and ple6 leads to the production of 3,11-dihydroxypremutilin (PubMed:28924980). The short chain dehydrogenase ple7 further converts 3,11-dihydroxypremutilin into mutilin (PubMed:28924980). The acetyltransferase ple2 then acetylates mutilin to produce 14-O-acetylmutilin (PubMed:28924980). Finally, the cytochrome P450 monooxygenase ple1 catalyzes hydroxylation on the alpha position of the acetyl side chain of 14-O-acetylmutilin to yield pleuromutilin (PubMed:28924980).
  Evidence for the pathway: experimental (PMID:28924980)
Member: Cytochrome P450 monooxygenase ple6, gene ple6, UniProt A0A6S6QP77, EC 1.-.-.-
  Cofactors: heme
  Location: Membrane; Single-pass membrane protein
  Function: Cytochrome P450 monooxygenase; part of the gene cluster that mediates the biosynthesis of pleuromutilin, a tricyclic diterpene showing antibacterial properties (PubMed:28924980). The geranylgeranyl diphosphate (GGPP) synthase ple4 catalyzes the first step in pleuromutilin biosynthesis (PubMed:28924980). GGPP is then substrate of the premutilin synthase (PS) ple3 to yield premutilin (PubMed:28924980). Premutilin synthase is a bifunctional enzyme composed of the fusion of a class II diterpene cyclase (DTC) and a class I diterpene synthase (DTS), with the corresponding domains and active sites containing characteristic aspartate-rich motifs (By similarity). GGPP is first converted to mutildienyl-diphosphate (MPP) at the class II DTC site (By similarity). MPP is subsequently further cyclized at the class I DTS site, followed by a 1,5-hydride shift and addition of water prior to terminating deprotonation, to yield premutilin (By similarity). The cytochrome P450 monooxygenases ple5 and ple6 hydroxylate premutilin at C-11 and C-3, respectively, producing 11-hydroxypremutilin and 3-hydroxypremutilin (PubMed:28924980). The combination of the actions of both ple5 and ple6 leads to the production of 3,11-dihydroxypremutilin (PubMed:28924980). The short chain dehydrogenase ple7 further converts 3,11-dihydroxypremutilin into mutilin (PubMed:28924980). The acetyltransferase ple2 then acetylates mutilin to produce 14-O-acetylmutilin (PubMed:28924980). Finally, the cytochrome P450 monooxygenase ple1 catalyzes hydroxylation on the alpha position of the acetyl side chain of 14-O-acetylmutilin to yield pleuromutilin (PubMed:28924980).
  Evidence for the pathway: experimental (PMID:28924980)
Member: Short chain dehydrogenase ple7, gene ple7, UniProt A0A6S6QNE4, EC 1.1.1.-
  Location: Membrane; Single-pass membrane protein
  Function: Short chain dehydrogenase; part of the gene cluster that mediates the biosynthesis of pleuromutilin, a tricyclic diterpene showing antibacterial properties (Ref.1). The geranylgeranyl diphosphate (GGPP) synthase ple4 catalyzes the first step in pleuromutilin biosynthesis (Ref.1). GGPP is then substrate of the premutilin synthase (PS) ple3 to yield premutilin (Ref.1). Premutilin synthase is a bifunctional enzyme composed of the fusion of a class II diterpene cyclase (DTC) and a class I diterpene synthase (DTS), with the corresponding domains and active sites containing characteristic aspartate-rich motifs (By similarity). GGPP is first converted to mutildienyl-diphosphate (MPP) at the class II DTC site (By similarity). MPP is subsequently further cyclized at the class I DTS site, followed by a 1,5-hydride shift and addition of water prior to terminating deprotonation, to yield premutilin (By similarity). The cytochrome P450 monooxygenases ple5 and ple6 hydroxylate premutilin at C-11 and C-3, respectively, producing 11-hydroxypremutilin and 3-hydroxypremutilin (Ref.1). The combination of the actions of both ple5 and ple6 leads to the production of 3,11-dihydroxypremutilin (Ref.1). The short chain dehydrogenase ple7 further converts 3,11-dihydroxypremutilin into mutilin (Ref.1). The acetyltransferase ple2 then acetylates mutilin to produce 14-O-acetylmutilin (Ref.1). Finally, the cytochrome P450 monooxygenase ple1 catalyzes hydroxylation on the alpha position of the acetyl side chain of 14-O-acetylmutilin to yield pleuromutilin (Ref.1).
  Evidence for the pathway: experimental

Pathway: terpenoid biosynthesis (secondary metabolite biosynthesis) in Clitopilus pseudopiperitus (Rhodocybe pseudopiperita).
